Reaction catalysed:
- 5-oxopentanoate + NADP(+) + H2O = glutarate + NADPH + 2 H(+)
Rhea reactions: 5-oxopentanoate + NADP(+) + H2O = glutarate + NADPH + 2 H(+) (RHEA:57832)

This is EC 1.2.1.20, glutarate-semialdehyde dehydrogenase.
Class: Oxidoreductases (EC 1.-.-.-) > Acting on the aldehyde or oxo group of donors (EC 1.2.-.-) > With NAD(+) or NADP(+) as acceptor (EC 1.2.1.-)
Comments:
- The enzyme, characterized from multiple Pseudomonas strains, participates in L-lysine degradation.
- Unlike earlier claims, it prefers NADP(+) to NAD(+).
